Organism: Homo sapiens

Complexes listed under this subunit:
1. [this subunit] x2 [PDB; PDB:2xoz, PDB:2xoy, PDB:2xoc, PDB:2xp0, PDB:1lgq]

Subunit: CHFR